Organism: Mus musculus
Source: PhosphoSitePlus regulatory sites

Modified sites with a known effect (1):
- T34 phosphorylation: AGSVSKStQFEYAWC | domain Fis1_TPR_N | function: molecular association, regulation; intracellular localization | process: apoptosis, induced | protein binding: DRP1 (induced) | PMID 35290083

Protein: Fis1 (fission, mitochondrial 1)
Protein type: Membrane protein, integral; Mitochondrial
UniProt: Q9CQ92
